Organism: Homo sapiens

Regulation collected from pathway and interaction resources:
FOXP3 (Forkhead box protein P3) regulates transcription of [this gene product] [HTRIdb; PMID 20554955]
Binding partners, no direction known: TEX11 [HuRI, IntAct; PMID 16189514, 25416956, 27107012, 32296183]

Intercellular roles and location: intracellular

Target: BORCS8
Identifier: Q96FH0
Protein name: BLOC-1-related complex subunit 8